Curated chemical-gene interactions, Comparative Toxicogenomics Database
Organism: Mus musculus

Interactions in context:
- the compound binds to and results in increased activity of HTR4 protein (PMID 12736770)

Compound: (endo-N-8-methyl-8-azabicyclo(3.2.1)oct-3-yl)-2,3-dihydro-3-ethyl-2-oxo-1H-benzimidazol-1-carboxamide (MeSH C070187)
